A KEGG ortholog group

## Functional classification
  KEGG Orthology (KO) > Brite Hierarchies > Protein families: signaling and cellular processes > Transporters
  Transporters > Other transporters > Electrochemical potential-driven transporters

This ortholog is leucine efflux protein.
KEGG ortholog K11250
Symbol: leuE

## Genes in model organisms
  Escherichia coli K-12 MG1655: leuE
  Pseudomonas aeruginosa PAO1: PA4757

## Cross-references
  COG: COG1280
  TC: 2.A.76.1.5

## References
  Kutukova EA et al. The yeaS (leuE) gene of Escherichia coli encodes an exporter of leucine, and the Lrp protein regulates its expression. FEBS Lett 579:4629-34 (2005) PMID:16098526 [E.coli]
